RANBP6
Organism: Homo sapiens
Identifier: O60518
Protein name: Ran-binding protein 6

Regulation collected from pathway and interaction resources:
- AR (Androgen receptor) regulates transcription of RANBP6 [HTRIdb; PMID 20610535]

Intercellular roles and location: intracellular